Proposed mechanism by which C5aR1 inhibits ferroptosis and promotes GBM progression
Intracellular C5aR1 inhibits ferroptosis in glioblastoma through METTL3-dependent m6A methylation of GPX4. Xiangrui Meng, et al. Cell Death Dis. 2024 Oct;15(10). PMC11455874, F8

Intracellular C5aR1 activates the ERK1/2 signaling pathway, which transduces signals into the nucleus. These signals then increase METTL3 expression and stabilize the m6A level of GPX4, thereby upregulating GPX4 expression to prevent ferroptosis in GBM cells and ultimately promoting GBM progression. In addition, treatment with the p-ERK1/2 agonist Ro 67-7476, overexpression of METTL3, and overexpression of GPX4 strongly protect GBM cells from ferroptosis caused by C5aR1 knockdown
